# Escherichia/Staphylococcus phage prohead protease
KEGG ortholog K06904
Symbol: GP4

Functional classification
  KEGG Orthology (KO) > Brite Hierarchies > Protein families: metabolism > Peptidases and inhibitors
  Peptidases and inhibitors > Serine peptidases > Family S78

Genes in model organisms
  Mycobacterium tuberculosis H37Rv: Rv1577c, Rv2651c

Cross-references
  COG: COG3740

References
  Duda RL et al. Genetic basis of bacteriophage HK97 prohead assembly. J Mol Biol 247:636-47 (1995) PMID:7723020
